CurA, Non-heme halogenase (MITE MITE0000403; uniprot Q6DNF2, genpept AAT70096.1)

Organism: Lyngbya majuscula
Cluster: curacin A (MIBiG BGC0001165)
Cofactors: a-Ketoglutaric acid, Fe
Single chlorination of the early intermediate Hydroxymethylglutaryl (HMG) in the curacin A pathway. HMG is thioesterified to an acyl carrier protein (ACP). Stereochemistry could not be depicted due to incompatibility with validation engine.

Reaction 1: halogenation. Single Chlorination of Hydroxymethylglutaryl through conformational switch driven by α-ketoglutaric acid.
  *SC(=O)CC(C)(O)CC(=O)O => *SC(=O)CC(C)(O)C(Cl)C(=O)O (Single C4-chlorination of hydroxymethylglutaryl.)
  reaction SMARTS: [#6:1](-[#6:7](-[#16:9]-[*])=[#8:8])-[#6:2](-[#6:12])(-[#8:11])-[#6:3]-[#6:4](=[#8:6])-[#8:5]>>[#6:1](-[#6:7](-[#16:9]-[*])=[#8:8])-[#6:2](-[#6:12])(-[#8:11])-[#6:3](-[Cl])-[#6:4](=[#8:6])-[#8:5]
  evidence: Heterologous expression, In vitro assay; doi:10.1073/pnas.1006738107

References: doi:10.1073/pnas.1006738107